Nanosecond Pulsed Electric Fields (nsPEFs) Regulate Phenotypes of Chondrocytes through Wnt/Beta-catenin Signaling Pathway
Nanosecond Pulsed Electric Fields (nsPEFs) Regulate Phenotypes of Chondrocytes through Wnt/β-catenin Signaling Pathway. Kun Zhang, et al. Sci Rep. 2014;4:5836. PMC5376156, F1

. Strategic map exploring the effects of nsPEFs on chondrocytes.

Text mining of the figure suggests these Homo sapiens genes: CTNNB1, CCND1, SOX9
